# 4-hydroxybutanoyl-CoA dehydratase
EC 4.2.1.120
Class: Lyases > Carbon-oxygen lyases > Hydro-lyases
Systematic name: 4-hydroxybutanoyl-CoA hydro-lyase

Reaction:
  4-hydroxybutanoyl-CoA = (E)-but-2-enoyl-CoA + H2O

Reactions in KEGG:
  4-Hydroxybutyryl-CoA <=> Crotonoyl-CoA + H2O (R10782)

Substrates:
  4-hydroxybutanoyl-CoA

Products:
  (E)-but-2-enoyl-CoA; H2O

Pathways:
  Butanoate metabolism (map00650)
  Carbon fixation pathways in prokaryotes (map00720)
  Metabolic pathways (map01100)
  Microbial metabolism in diverse environments (map01120)

Comment:
  Contains FAD and a [4Fe-4S] iron-sulfur cluster. The enzyme has been characterized from several microorganisms, including Clostridium kluyveri, where it participates in succinate fermentation [1,2], Clostridium aminobutyricum, where it participates in 4-aminobutyrate degradation [3,4], and Metallosphaera sedula, where it participates in the 3-hydroxypropionate/4-hydroxybutyrate cycle, an autotrophic CO2 fixation pathway found in some thermoacidophilic archaea [5].

Orthologs:
  4-hydroxybutyryl-CoA dehydratase / vinylacetyl-CoA-Delta-isomerase (abfD, K14534)

History:
  EC 4.2.1.120 created 2009

References:
  BARTSCH RG and BARKER HA. A vinylacetyl isomerase from Clostridium kluyveri. Arch Biochem Biophys 92:122-32 (1961) PMID:13687513
  Scherf U et al. Succinate-ethanol fermentation in Clostridium kluyveri: purification and characterisation of 4-hydroxybutyryl-CoA dehydratase/vinylacetyl-CoA delta 3-delta 2-isomerase. Arch Microbiol 161:239-45 (1994) PMID:8161284
  Scherf U and Buckel W. Purification and properties of an iron-sulfur and FAD-containing 4-hydroxybutyryl-CoA dehydratase/vinylacetyl-CoA delta 3-delta 2-isomerase from Clostridium aminobutyricum. Eur J Biochem 215:421-9 (1993) PMID:8344309
  Muh U et al. 4-Hydroxybutyryl-CoA dehydratase from Clostridium aminobutyricum: characterization of FAD and iron-sulfur clusters involved in an overall non-redox reaction. Biochemistry 35:11710-8 (1996) PMID:8794752
  Berg IA et al. A 3-hydroxypropionate/4-hydroxybutyrate autotrophic carbon dioxide assimilation pathway in Archaea. Science 318:1782-6 (2007) PMID:18079405
